Possible Homo sapiens genes, matched automatically to the figure's text: XBP1, ATF6, ATF4, EIF2A

Caption: Endoplasmic reticulum‐associated degradation (ERAD) and unfolded protein responses (UPR). Nascent polypeptides emerging into the ER as they are translated from their associated ribosomes undergo folding through linkage of cysteine residues by protein disulphide isomerases (PDIs). N‐terminal glycosylation forms binding sites for calnexin (CNX) and calreticulin (CRT). These chaperones along with Grp78 (BiP) direct misfolded proteins into retrotranslocation out of the ER, into degradation via the ubiquitin–proteasome pathway. ERAD constitutes a cell's first‐line countermeasure to the accumulation of potentially harmful metabolic detritus. Misfolded proteins displace GRP78/BiP from PERK, IRE1 and ATF6, thereby activating each factor. The activation of IRE1 mediates XBP1 splicing (sXBP1) and enhances lipids, chaperone ERAD proteins and also promotes autophagy. PERK activation globally reduces protein synthesis via eIF2a phosphorylation, and ATF6 is cleaved to nATF6, promoting expression of a variety of UPR target genes.
Paper: Autophagy: an adaptive physiological countermeasure to cellular senescence and ischaemia/reperfusion‐associated cardiac arrhythmias. Istvan Lekli, et al. J Cell Mol Med. 2017 Jun;21(6):1058-1072. PMC5431132, Figure 2
Pathway figure: Endoplasmic reticulum‐associated degradation (ERAD) and unfolded protein responses (UPR)
